notochord morphogenesis enabled by ptk7a Drer
Organism: Danio rerio
Type: Gene Ontology causal activity model
Gene products: ptk7a

Activities:
1. activity of ptk7a [PMID 39417583]
   part of: notochord morphogenesis [PMID 39417583]